Relations of Homo sapiens ARMH3 in Comparative Toxicogenomics Database, through Pathway Commons

ARMH3 is affected by Arsenic [PMID 18414638]; Lactic Acid [PMID 30851411]; Resveratrol [PMID 23557933]; aristolochic acid A [PMID 33212167]; benzo[a]pyrene [PMID 27901495]; bisphenol A [PMID 31601247]; doxorubicin [PMID 29803840]; hydrogen peroxide [PMID 18951874]; methyl methanesulfonate [PMID 23649840]; trichostatin A [PMID 24935251]; valproic acid [PMID 23179753, 29154799].